Organism: Homo sapiens
Type: enzyme
EC: 2.3.1.48, 2.3.1.57
Location: Nucleus
General function: Involved in N-acetyltransferase activity
Specific function: Functions as a histone acetyltransferase (HAT) to promote transcriptional activation. Has significant histone acetyltransferase activity with core histones (H3 and H4), and also with nucleosome core particles. Inhibits cell-cycle progression and counteracts the mitogenic activity of the adenoviral oncoprotein E1A. In case of HIV-1 infection, it is recruited by the viral protein Tat. Regulates Tat's transactivating activity and may help inducing chromatin remodeling of proviral genes.
Domains: Bromodomain (PF00439), Acetyltransf_1 (PF00583), PCAF_N (PF06466), Acetyltransf_7 (PF13508)

Reactions:
Acetyl-CoA+[histone] = Coenzyme A+acetyl-[histone] (experimental data)

Pathways:
Human T-cell leukemia virus 1 infection (map05166); Notch signaling pathway (map04330); Viral carcinogenesis (map05203)

Associated metabolites:
Acetyl-CoA; Coenzyme A

Gene Ontology:
Biological process: cellular response to insulin stimulus; virus-host interaction; negative regulation of cell proliferation; Notch signaling pathway; N-terminal peptidyl-lysine acetylation; transcription initiation from RNA polymerase II promoter; cell cycle arrest; chromatin remodeling; positive regulation of transcription from RNA polymerase II promoter; histone H3 acetylation; transcription initiation from RNA polymerase I promoter; negative regulation of cyclin-dependent protein kinase activity; regulation of protein ADP-ribosylation
Cellular component: I band; Ada2/Gcn5/Ada3 transcription activator complex; A band; actomyosin; chromatin remodeling complex; kinetochore; PCAF complex
Component: organelle; membrane-bounded organelle; intracellular membrane-bounded organelle; nucleus
Function: catalytic activity; transferase activity; transferase activity, transferring acyl groups; transferase activity, transferring acyl groups other than amino-acyl groups; acyltransferase activity; acetyltransferase activity; n-acetyltransferase activity; lysine n-acetyltransferase activity; histone acetyltransferase activity
Molecular function: protein kinase binding; transcription coactivator activity; histone acetyltransferase activity; lysine N-acetyltransferase activity; cyclin-dependent protein kinase inhibitor activity
Process: metabolic process; cellular process; cellular component organization at cellular level; organelle organization; chromosome organization; chromatin organization; chromatin modification; covalent chromatin modification; histone modification; histone acetylation; biological regulation; regulation of biological process; regulation of metabolic process; regulation of macromolecule metabolic process; regulation of gene expression; regulation of transcription; regulation of transcription, dna-dependent

References:
PMID 15489334, PMID 19608861, PMID 8945521, PMID 8684459, PMID 9707565, PMID 11568182, PMID 9346901, PMID 9296499, PMID 10766811, PMID 12486002, PMID 15273251, PMID 14767476, PMID 18083107, PMID 10365964, PMID 11931765, PMID 17707232

Protein: Histone acetyltransferase KAT2B (gene KAT2B, UniProt Q92831, HMDBP00027, locus 3p24); also called Histone acetylase PCAF, Histone acetyltransferase PCAF, Lysine acetyltransferase 2B, P/CAF, P300/CBP-associated factor